4-hydroxypentanoyl-CoA (cpd35892) in ModelSEED biochemistry

formula C26H40N7O18P3S, charge -4, mass 863.619; SMILES CC(O)CCC(=O)SCCNC(=O)CCNC(=O)[C@H](O)C(C)(C)COP(=O)([O-])OP(=O)([O-])OC[C@H]1O[C@@H](n2cnc3c(N)ncnc32)[C@H](O)[C@@H]1OP(=O)([O-])[O-]; InChIKey WGYLKXICOWIRNH-XMWLYHNJSA-J

Synonyms: 4-hydroxyvaleryl-CoA

MetaCyc CPD-20682

Formed in:
- ATP + CoA + 4-hydroxypentanoate <=> PPi + AMP + 4-hydroxypentanoyl-CoA (rxn42439)
Consumed in:
- ATP + 4-hydroxypentanoyl-CoA <=> ADP + H+ + 4-(phosphooxy)pentanoyl-CoA (rxn46298, EC 2.7.1.M16)
- NAD-P-OR-NOP + 4-hydroxypentanoyl-CoA <=> H+ + NADH-P-OR-NOP + 4-oxopentanoyl-CoA (rxn47064, EC 1.1.1.M44)